PARP14: pathway-derived functional interactions
Reactome functional interaction network. Organism: Homo sapiens.

- PARP14 acts on and is inhibited (-) by [activation, inhibition] BCL6.
- PARP14 is acted on by [expression control] CTCF, NFKB1, RAD21.
- PARP14 is functionally linked, without direction, to [same complex] STAT6.
- PARP14 is functionally linked, without direction, to [same reaction] EGR2.
- PARP14 is inhibited by (-) [inhibition] IRF4.